TRGV9 (Homo sapiens): relations recorded in Comparative Toxicogenomics Database
Pathway Commons computed the links between genes from records about chemicals. Many just mean that two genes share a chemical or a treatment in the cited papers.

TRGV9 is affected by 17beta-estradiol [PMID 21185374]; 17beta-hydroxy-17-methylestra-4,9,11-trien-3-one [PMID 16751804]; CGP 52608 [PMID 28238834]; S-(1,2-dichlorovinyl)-L-cysteine [PMID 35811015]; colforsin daropate hydrochloride [PMID 16751804]; cytarabine [PMID 19194470]; lipopolysaccharide [PMID 35811015].
TRGV9 is in a complex with RORA.